Nicotinamide Adenine Dinucleotide (NAD+) Production and Catabolism in Mammalian Cells
NAD+ in Brain Aging and Neurodegenerative Disorders. Sofie Lautrup, et al. Cell Metab. ;30(4):630-655. PMC6787556, F1

(A) NAD+ is produced via three major pathways in mammals. The first is the de novo biosynthesis from tryptophan (Trp), also called the kynurenine pathway. Trp enters the cell via the transporters SLC7A5 and SLC36A4. Within the cell, Trp is converted to formylkynurenine (FK), which is further converted to kynurenine. Kynurenine can be converted to kynurenic acid (via kynurenine aminotransferases/KATs) and finally quinaldic acid. Additionally, kynurenine can be converted to 3-hydroxykynurenine (3-HK) by kynurenine 3-monooxygenase (KMO), and further to 3-hydroxyanthranilic acid (3-HAA) by tryptophan 2,3-dioxygenase (KYNU). The next step is performed by 3-hydroxyanthranilic acid oxygenase (3HAO) to produce α-amino-β-carboxymuconate-ϵ-semialdehyde (ACMS). Via a spontaneous reaction, ACMS converts to quinolinic acid, which further formulates to NAMN by quinolinate phosphoribosyltransferase (QPRT), and to nicotinic acid adenine dinucleotide (NAAD), and finally to NAD+. 3-HK, 3-HAA, and quinolinic acid are neurotoxic (denoted with red asterisk), whereas kynurenic acid and picolinic acid are neuroprotective (marked with green asterisk). The second pathway is the Preiss-Handler pathway during which nicotinic acid (NA) is used as an NAD+ precursor. NA enters the cell via SLC5A8 or SLC22A3 transporters. The Preiss-Handler pathway is initiated by the conversion of NA to NAMN by NA phosphoribosyl-transferase (NAPRT). NAMN, an intermediate in both kynurenine pathway and the Preiss-Handler pathway, is converted to form NAAD by NAM mononucleotide transferases (NMNATs). Lastly, NAAD is converted to NAD+ by NAD+ synthase (NADS). The third pathway is the salvage pathway with the cells generating NAD+ from nicotinamide riboside (NR) and recycling nicotinamide (NAM) back to NAD+ via nicotinamide mononucleotide (NMN). Extracellularly, NAD+ or NAM can be converted to NMN, which is in turn dephosphorylated to NR, possibly by CD73. NR is transported into the cell via an unknown nucleoside transport. Intracellularly, NR forms NMN via NRK1 or NRK2 in a tissue-specific manner. NMN is then converted to NAD+ by NMNATs. The enzyme NAM N-methyltransferase (NNMT) methylates NAM, using S-adenosyl methionine (SAM) as a methyl donor. This removes NAM from recycling and indirectly affects NAD+ levels.(B) The four major NAD+-consuming enzymes. From left: poly(ADP-ribose) polymerases (PARPs), especially PARP1 and PARP2, use NAD+ as a co-substrate to PARylate target proteins, generating NAM as a by-product. The deacetylation activity of sirtuin (SIRT)1, SIRT3, and SIRT6 depends on NAD+, generating NAM as a by-product, with NAM at high cellular levels inhibiting the activity of SIRTs. The NADases or cyclic ADP-ribose synthases (cADPRSs) CD38 and CD157 hydrolyze NAD+ to NAM, generating ADPR and cADPR; in addition, CD38 can degrade NMN to NAM, removing NMN from NAD+synthesis. Sterile alpha and TIR motif-containing 1 (SARM1) was recently identified as a NADase, which cleaves NAD+ to NAM, cADPR, and ADPR.(C) The chemical structures of NAD+ and the NAD+ precursors. From left: nicotinic acid (NA), nicotinamide (NAM), nicotinamide riboside (NR), nicotinamide mononucleotide (NMN), and oxidized form of nicotinamide adenine dinucleotide (NAD+).Note that CD38, CD73, and CD157 are membrane proteins. For simplicity, we did not attach them to the membrane in this schematic model.

Possible Homo sapiens genes, matched automatically to the figure's text: CD38, SLC36A4, SLC12A8, SLC22A3, NAPRT, QPRT, NMNAT1, NMNAT3, NMNAT2, KYNU, NAMPT, NADK, NNMT, SARM1
Possible Mus musculus genes, matched automatically to the figure's text: Cd38, nr, Slc36a4, Slc12a8, Slc22a3, Fk, Naprt, Qprt, Nmnat1, Nmnat3, Nmnat2, Kynu, Nampt, Nadk, Nnmt, Sarm1, ac, oh
